tRNA-uridines (cpd28592) in ModelSEED biochemistry

formula C9H10N2O12P2R2, charge -2; SMILES *OP(=O)([O-])OC[C@H]1O[C@@H](n2ccc(=O)[nH]c2=O)[C@H](O)[C@@H]1OP(=O)([O-])O*

Synonyms: a tRNA containing uridine; a tRNA uridine

MetaCyc tRNA-uridines

Formed in:
- NADP + tRNA-Dihydrouridines <=> NADPH + H+ + tRNA-uridines (rxn40578, EC 1.1.1.-)
Consumed in:
- S-Adenosyl-L-methionine + tRNA-uridines <=> H+ + 5-Methylthioadenosine + CPD-8539 (rxn17639, EC 2.5.1.25)
- H2O + GTP + Taurine + Acceptor + METHYLENE-THF-GLU-N + tRNA-uridines <=> Phosphate + GDP + 2 H+ + Donor-H2 + tRNA-containing-5-taurinomethyluridine + DIHYDROFOLATE-GLU-N (rxn45371)
- tRNA-uridines <=> 16S-rRNA-pseudouridine516 (rxn57128)